Visualized Gene Network Reveals the Novel Target Transcripts Sox2 and Pax6 of Neuronal Development in Trans-Placental Exposure to Bisphenol A
Visualized Gene Network Reveals the Novel Target Transcripts Sox2 and Pax6 of Neuronal Development in Trans-Placental Exposure to Bisphenol A. Chung-Wei Yang, et al. PLoS One. 2014;9(7):e100576. PMC4106758, Figure 6

Sox2 and Pax6 acted in Shh, Notch and VEGFA pathway for cell differentiation of spinal cord, forebrain neuron differentiation, and regulation of neural precursor cell proliferation. In Shh signaling, Shh is positively regulated by transcription factor encoded genes Gli1 and Gli2 and negatively modulated by Gli3. In VEGFA pathway, VEGFA generally activates Prox1 that up-regulated Sox2 and Pax6, and suppresses Notch1. Notch signaling indirectly modulates Sox2 and Pax6 through Shh, VEGFA and Prox1. In exposure to BPA, Shh down-regulated Sox2 through Pax6 antagonism, and IGF1 attenuated VEGFA expression and its down-stream genes. Shh: Sonic hedgehog; VEGFA: vascular endothelial growth factor A; IGF1: insulin-like growth factor 1; Green line: activation; blue line: binding; yellow line: expression; yellow line with a red bar: antagonizing.

Text mining of the figure suggests these Homo sapiens genes: GLI2, GLI1, NOTCH1, FGF2, SHH, GLI3, IGF1, VEGFA, PAK6, NES, PROX1, SOX2
